Organism: Bacillus subtilis 168
Source: DBTBS 4.1

Genes
Genes Synonyms Direction Genome position Function COG ID
fabHA yjaX + 1208222..1209160 COG0332I
fabF yjaY + 1209183..1210424 COG0304IQ

Operon evidence: Genome analysis
Reference: Schujman GE, et al. (2003)

Promoters

Binding factor Regulation Location Absolute position Binding seq.(cis-element) Experimental evidence
SigA Promoter -40:+14 1208114..1208167 AATATATTGCCATGTGAAAAAAAATAGGATAGAATTAGTACCTGATACTAATAA Schujman GE, et al. (2003): PE
YlpC Negative -40:+14 1208114..1208167 AATATATTGCCATGTGAAAAAAAATAGGATAGAATTAGTACCTGATACTAATAA Schujman GE, et al. (2003): GS DP DB RG AR, immunoblotting

Terminator

Terminator sequence Absolute position Position from stop codon Free energy [kcal/mol] Downstream of
ATCAATCATAATCAAGCCAAACCGGCTGCCCTTAAAGGGTAGCCGGTTTTTTTTGTGTGCA
                     >>>>>>>>>>>   <<<<<<<<<<<
1210435..1210459
11..35
-22.9
fabF

Regulated operon: fabHAF
